Organism: Homo sapiens

Regulation collected from pathway and interaction resources:
BIRC6+RPS27A complex activates [this gene product] [SIGNOR; PMID 34199813]
BIRC6+UBA52 complex activates [this gene product] [SIGNOR; PMID 34199813]
BIRC6+UBB complex activates [this gene product] [SIGNOR; PMID 34199813]
BIRC6+UBC complex activates [this gene product] [SIGNOR; PMID 34199813]
RPS27A+UBE2A complex activates [this gene product] [SIGNOR; PMID 34199813]
RPS27A+UBE2B complex activates [this gene product] [SIGNOR; PMID 34199813]
RPS27A+UBE2C complex activates [this gene product] [SIGNOR; PMID 34199813]
RPS27A+UBE2D1 complex activates [this gene product] [SIGNOR; PMID 34199813]
RPS27A+UBE2D2 complex activates [this gene product] [SIGNOR; PMID 34199813]
RPS27A+UBE2D3 complex activates [this gene product] [SIGNOR; PMID 34199813]
RPS27A+UBE2D4 complex activates [this gene product] [SIGNOR; PMID 34199813]
RPS27A+UBE2E1 complex activates [this gene product] [SIGNOR; PMID 34199813]
RPS27A+UBE2E2 complex activates [this gene product] [SIGNOR; PMID 34199813]
RPS27A+UBE2E3 complex activates [this gene product] [SIGNOR; PMID 34199813]
RPS27A+UBE2G1 complex activates [this gene product] [SIGNOR; PMID 34199813]
RPS27A+UBE2G2 complex activates [this gene product] [SIGNOR; PMID 34199813]
RPS27A+UBE2H complex activates [this gene product] [SIGNOR; PMID 34199813]
RPS27A+UBE2I complex activates [this gene product] [SIGNOR; PMID 34199813]
RPS27A+UBE2J1 complex activates [this gene product] [SIGNOR; PMID 34199813]
RPS27A+UBE2J2 complex activates [this gene product] [SIGNOR; PMID 34199813]
RPS27A+UBE2K complex activates [this gene product] [SIGNOR; PMID 34199813]
RPS27A+UBE2L3 complex activates [this gene product] [SIGNOR; PMID 34199813]
RPS27A+UBE2L5 complex activates [this gene product] [SIGNOR; PMID 34199813]
RPS27A+UBE2L6 complex activates [this gene product] [SIGNOR; PMID 34199813]
RPS27A+UBE2M complex activates [this gene product] [SIGNOR; PMID 34199813]
RPS27A+UBE2N complex activates [this gene product] [SIGNOR; PMID 34199813]
RPS27A+UBE2NL complex activates [this gene product] [SIGNOR; PMID 34199813]
RPS27A+UBE2Q1 complex activates [this gene product] [SIGNOR; PMID 34199813]
RPS27A+UBE2Q2 complex activates [this gene product] [SIGNOR; PMID 34199813]
RPS27A+UBE2R2 complex activates [this gene product] [SIGNOR; PMID 34199813]
RPS27A+UBE2S complex activates [this gene product] [SIGNOR; PMID 34199813]
RPS27A+UBE2T complex activates [this gene product] [SIGNOR; PMID 34199813]
RPS27A+UBE2U complex activates [this gene product] [SIGNOR; PMID 34199813]
RPS27A+UBE2V1 complex activates [this gene product] [SIGNOR; PMID 34199813]
RPS27A+UBE2V2 complex activates [this gene product] [SIGNOR; PMID 34199813]
RPS27A+UBE2W complex activates [this gene product] [SIGNOR; PMID 34199813]
RPS27A+UBE2Z complex activates [this gene product] [SIGNOR; PMID 34199813]
TAGLN (Transgelin) inhibits [this gene product] [Lit-BM-17, Wang; PMID 17082327]
UBA52+UBE2A complex activates [this gene product] [SIGNOR; PMID 34199813]
UBA52+UBE2B complex activates [this gene product] [SIGNOR; PMID 34199813]
UBA52+UBE2C complex activates [this gene product] [SIGNOR; PMID 34199813]
UBA52+UBE2D1 complex activates [this gene product] [SIGNOR; PMID 34199813]
UBA52+UBE2D2 complex activates [this gene product] [SIGNOR; PMID 34199813]
UBA52+UBE2D3 complex activates [this gene product] [SIGNOR; PMID 34199813]
UBA52+UBE2D4 complex activates [this gene product] [SIGNOR; PMID 34199813]
UBA52+UBE2E1 complex activates [this gene product] [SIGNOR; PMID 34199813]
UBA52+UBE2E2 complex activates [this gene product] [SIGNOR; PMID 34199813]
UBA52+UBE2E3 complex activates [this gene product] [SIGNOR; PMID 34199813]
UBA52+UBE2G1 complex activates [this gene product] [SIGNOR; PMID 34199813]
UBA52+UBE2G2 complex activates [this gene product] [SIGNOR; PMID 34199813]
UBA52+UBE2H complex activates [this gene product] [SIGNOR; PMID 34199813]
UBA52+UBE2I complex activates [this gene product] [SIGNOR; PMID 34199813]
UBA52+UBE2J1 complex activates [this gene product] [SIGNOR; PMID 34199813]
UBA52+UBE2J2 complex activates [this gene product] [SIGNOR; PMID 34199813]
UBA52+UBE2K complex activates [this gene product] [SIGNOR; PMID 34199813]
UBA52+UBE2L3 complex activates [this gene product] [SIGNOR; PMID 34199813]
UBA52+UBE2L5 complex activates [this gene product] [SIGNOR; PMID 34199813]
UBA52+UBE2L6 complex activates [this gene product] [SIGNOR; PMID 34199813]
UBA52+UBE2M complex activates [this gene product] [SIGNOR; PMID 34199813]
UBA52+UBE2N complex activates [this gene product] [SIGNOR; PMID 34199813]
UBA52+UBE2NL complex activates [this gene product] [SIGNOR; PMID 34199813]
UBA52+UBE2Q1 complex activates [this gene product] [SIGNOR; PMID 34199813]
UBA52+UBE2Q2 complex activates [this gene product] [SIGNOR; PMID 34199813]
UBA52+UBE2R2 complex activates [this gene product] [SIGNOR; PMID 34199813]
UBA52+UBE2S complex activates [this gene product] [SIGNOR; PMID 34199813]
UBA52+UBE2T complex activates [this gene product] [SIGNOR; PMID 34199813]
UBA52+UBE2U complex activates [this gene product] [SIGNOR; PMID 34199813]
UBA52+UBE2V1 complex activates [this gene product] [SIGNOR; PMID 34199813]
UBA52+UBE2V2 complex activates [this gene product] [SIGNOR; PMID 34199813]
UBA52+UBE2W complex activates [this gene product] [SIGNOR; PMID 34199813]
UBA52+UBE2Z complex activates [this gene product] [SIGNOR; PMID 34199813]
UBB+UBE2A complex activates [this gene product] [SIGNOR; PMID 34199813]
UBB+UBE2B complex activates [this gene product] [SIGNOR; PMID 34199813]
UBB+UBE2C complex activates [this gene product] [SIGNOR; PMID 34199813]
UBB+UBE2D1 complex activates [this gene product] [SIGNOR; PMID 34199813]
UBB+UBE2D2 complex activates [this gene product] [SIGNOR; PMID 34199813]
UBB+UBE2D3 complex activates [this gene product] [SIGNOR; PMID 34199813]
UBB+UBE2D4 complex activates [this gene product] [SIGNOR; PMID 34199813]
UBB+UBE2E1 complex activates [this gene product] [SIGNOR; PMID 34199813]
UBB+UBE2E2 complex activates [this gene product] [SIGNOR; PMID 34199813]
UBB+UBE2E3 complex activates [this gene product] [SIGNOR; PMID 34199813]
UBB+UBE2G1 complex activates [this gene product] [SIGNOR; PMID 34199813]
UBB+UBE2G2 complex activates [this gene product] [SIGNOR; PMID 34199813]
UBB+UBE2H complex activates [this gene product] [SIGNOR; PMID 34199813]
UBB+UBE2I complex activates [this gene product] [SIGNOR; PMID 34199813]
UBB+UBE2J1 complex activates [this gene product] [SIGNOR; PMID 34199813]
UBB+UBE2J2 complex activates [this gene product] [SIGNOR; PMID 34199813]
UBB+UBE2K complex activates [this gene product] [SIGNOR; PMID 34199813]
UBB+UBE2L3 complex activates [this gene product] [SIGNOR; PMID 34199813]
UBB+UBE2L5 complex activates [this gene product] [SIGNOR; PMID 34199813]
UBB+UBE2L6 complex activates [this gene product] [SIGNOR; PMID 34199813]
UBB+UBE2M complex activates [this gene product] [SIGNOR; PMID 34199813]
UBB+UBE2N complex activates [this gene product] [SIGNOR; PMID 34199813]
UBB+UBE2NL complex activates [this gene product] [SIGNOR; PMID 34199813]
UBB+UBE2Q1 complex activates [this gene product] [SIGNOR; PMID 34199813]
UBB+UBE2Q2 complex activates [this gene product] [SIGNOR; PMID 34199813]
UBB+UBE2R2 complex activates [this gene product] [SIGNOR; PMID 34199813]
UBB+UBE2S complex activates [this gene product] [SIGNOR; PMID 34199813]
UBB+UBE2T complex activates [this gene product] [SIGNOR; PMID 34199813]
UBB+UBE2U complex activates [this gene product] [SIGNOR; PMID 34199813]
UBB+UBE2V1 complex activates [this gene product] [SIGNOR; PMID 34199813]
UBB+UBE2V2 complex activates [this gene product] [SIGNOR; PMID 34199813]
UBB+UBE2W complex activates [this gene product] [SIGNOR; PMID 34199813]
UBB+UBE2Z complex activates [this gene product] [SIGNOR; PMID 34199813]
UBC+UBE2A complex activates [this gene product] [SIGNOR; PMID 34199813]
UBC+UBE2B complex activates [this gene product] [SIGNOR; PMID 34199813]
UBC+UBE2C complex activates [this gene product] [SIGNOR; PMID 34199813]
UBC+UBE2D1 complex activates [this gene product] [SIGNOR; PMID 34199813]
UBC+UBE2D2 complex activates [this gene product] [SIGNOR; PMID 34199813]
UBC+UBE2D3 complex activates [this gene product] [SIGNOR; PMID 34199813]
UBC+UBE2D4 complex activates [this gene product] [SIGNOR; PMID 34199813]
UBC+UBE2E1 complex activates [this gene product] [SIGNOR; PMID 34199813]
UBC+UBE2E2 complex activates [this gene product] [SIGNOR; PMID 34199813]
UBC+UBE2E3 complex activates [this gene product] [SIGNOR; PMID 34199813]
UBC+UBE2G1 complex activates [this gene product] [SIGNOR; PMID 34199813]
UBC+UBE2G2 complex activates [this gene product] [SIGNOR; PMID 34199813]
UBC+UBE2H complex activates [this gene product] [SIGNOR; PMID 34199813]
UBC+UBE2I complex activates [this gene product] [SIGNOR; PMID 34199813]
UBC+UBE2J1 complex activates [this gene product] [SIGNOR; PMID 34199813]
UBC+UBE2J2 complex activates [this gene product] [SIGNOR; PMID 34199813]
UBC+UBE2K complex activates [this gene product] [SIGNOR; PMID 34199813]
UBC+UBE2L3 complex activates [this gene product] [SIGNOR; PMID 34199813]
UBC+UBE2L5 complex activates [this gene product] [SIGNOR; PMID 34199813]
UBC+UBE2L6 complex activates [this gene product] [SIGNOR; PMID 34199813]
UBC+UBE2M complex activates [this gene product] [SIGNOR; PMID 34199813]
UBC+UBE2N complex activates [this gene product] [SIGNOR; PMID 34199813]
UBC+UBE2NL complex activates [this gene product] [SIGNOR; PMID 34199813]
UBC+UBE2Q1 complex activates [this gene product] [SIGNOR; PMID 34199813]
UBC+UBE2Q2 complex activates [this gene product] [SIGNOR; PMID 34199813]
UBC+UBE2R2 complex activates [this gene product] [SIGNOR; PMID 34199813]
UBC+UBE2S complex activates [this gene product] [SIGNOR; PMID 34199813]
UBC+UBE2T complex activates [this gene product] [SIGNOR; PMID 34199813]
UBC+UBE2U complex activates [this gene product] [SIGNOR; PMID 34199813]
UBC+UBE2V1 complex activates [this gene product] [SIGNOR; PMID 34199813]
UBC+UBE2V2 complex activates [this gene product] [SIGNOR; PMID 34199813]
UBC+UBE2W complex activates [this gene product] [SIGNOR; PMID 34199813]
UBC+UBE2Z complex activates [this gene product] [SIGNOR; PMID 34199813]
Signalling regulators without a cited paper, each activates [this gene product]: ACVR1 [Wang]; CDK6 [PhosphoNetworks, Wang]
AR (Androgen receptor) regulates transcription of [this gene product] [HTRIdb; PMID 20610535]
Binding partners, no direction known: DACH1 [HuRI, IntAct; PMID 25416956, 32296183]; NCOA4 [HPRD, SPIKE; PMID 10085091, 16713569]; TENT5A [HPRD, SPIKE; PMID 15231748, 16713569]; UBE2D1 [IntAct, SPIKE; PMID 19549727, 25416956]; UBE2D2 [HINT, SPIKE; PMID 29643511, 19549727]; UBE2D4 [IntAct, SPIKE; PMID 19549727, 25416956, 31515488]; UBE2E1 [HINT, HPRD, Lit-BM-17, SPIKE; PMID 11322894, 19549727]; UBE2E2 [HINT, Lit-BM-17; PMID 11322894, 25224329, 19549727]; UBE2E3 [HINT, Lit-BM-17, SPIKE; PMID 11322894, 19549727]

Intercellular roles and location: intracellular
NetPath pathways: Androgen receptor (AR)

Target: RNF14
Identifier: Q9UBS8
Protein name: E3 ubiquitin-protein ligase RNF14